Organism: Homo sapiens
Source: HPA subcellular, main location

Members (3):
CEP72, PIBF1, ZNF365

Category: Centriolar satellite;Centrosome